Pathway figure: Bispecific antibody targeting TGFB and PD-L1 for synergistic cancer immunotherapy
Paper: Bispecific antibody targeting TGF-β and PD-L1 for synergistic cancer immunotherapy. Tianye Li, et al. Front Immunol. 2023;14:1196970. PMC10373067, F2
Text mining of the figure suggests these Homo sapiens genes: LAP, FURIN, SMAD2, SMAD3, TGFBR3, SMAD4, TGFBR2, TGFBR1

Caption: The mechanisms of TGF-β signaling and the immunosuppressive effects of TGF-β signaling on the immune response. Cells with yellow nuclei refer to immune cells and CAFs regulated by TGF-β signaling pathway. Cells with purple nuclei refer to TGF-β-producing cells (mainly secreted by fibroblast). TGF-β is a widely distributed signaling molecule involved in the regulation of almost all kinds of immune cells in the tumor microenvironment. On the one hand, TGF-β limits the functions of T cell, NK, and dendritic cell (DC). On the other hand, TGF-β promotes the differentiation towards Treg and M2-like macrophage. Besides, TGF-β enhances cancer-associated fibroblast (CAF) to generate collagen, which hampers immune cell infiltration. Adapted from Yi et al, 2022 ().
